HEATR3 (HEAT repeat containing 3)
Signalling relations curated in SPIKE. Organism: Homo sapiens.

- Interacts with: PTP4A3 (Y2H) [PMID 17145710]; TRAF6 (Y2H) [PMID 17145710]; GSTK1 (Y2H) [PMID 17145710]